Left side:
- L-histidine [L-histidine zwitterion]: CHEBI:57595; formula C6H9N3O2, charge 0; SMILES [NH3+][C@@H](Cc1c[nH]cn1)C(=O)[O-]
- S-adenosyl-L-methionine [S-adenosyl-L-methionine zwitterion]: CHEBI:59789; formula C15H23N6O5S, charge 1; SMILES C[S+](CC[C@H]([NH3+])C(=O)[O-])C[C@H]1O[C@@H](n2cnc3c(N)ncnc32)[C@H](O)[C@@H]1O
Right side:
- N(alpha)-methyl-L-histidine [Nα-methyl-L-histidine zwitterion]: CHEBI:75895; formula C7H11N3O2, charge 0; SMILES C[NH2+][C@@H](Cc1c[nH]cn1)C(=O)[O-]
- S-adenosyl-L-homocysteine [S-adenosyl-L-homocysteine zwitterion]: CHEBI:57856; formula C14H20N6O5S, charge 0; SMILES Nc1ncnc2c1ncn2[C@@H]1O[C@H](CSCC[C@H]([NH3+])C(=O)[O-])[C@@H](O)[C@H]1O
- H(+) [hydron]: CHEBI:15378; formula H, charge 1; SMILES [H+]
Reaction SMILES (left to right): [NH3+][C@@H](CC1=CNC=N1)C(=O)[O-].C[S+](CC[C@H]([NH3+])C(=O)[O-])C[C@H]1O[C@@H](N2C=NC3=C2N=CN=C3N)[C@H](O)[C@@H]1O>>C[NH2+][C@@H](CC1=CNC=N1)C(=O)[O-].NC1=NC=NC2=C1N=CN2[C@@H]1O[C@H](CSCC[C@H]([NH3+])C(=O)[O-])[C@@H](O)[C@H]1O.[H+]
Status: approved, chemically balanced.

Literature: PMID:25404173, PMID:5484456, PMID:20420449

These participants make up RHEA:38475: L-histidine + S-adenosyl-L-methionine = N(alpha)-methyl-L-histidine + S-adenosyl-L-homocysteine + H(+)
Gene Ontology function: GO:0052706 L-histidine N(alpha)-methyltransferase activity
Cross-references: MetaCyc RXN-14438; KEGG R10523
Comment: RHEA:38475 part of RHEA:38471
